Relations of Homo sapiens PALMD in Comparative Toxicogenomics Database, through Pathway Commons
Pathway Commons computed the links between genes from records about chemicals. Many just mean that two genes share a chemical or a treatment in the cited papers.

PALMD has its expression controlled by INS [PMID 28628672].
PALMD is affected by 17alpha-ethynylestradiol [PMID 18936297, 23129252, 26865667]; 17beta-estradiol [PMID 20660070, 31614463]; 3-isobutyl-1-methyl-7H-xanthine [PMID 28628672]; 4,4'-sulfonyldiphenol [PMID 34186270]; 8-Br-cAMP [PMID 20147733]; Arsenic [PMID 32525701]; Bisphenol B [PMID 34186270]; CGP 52608 [PMID 28238834]; Copper [PMID 20971185]; Lactic Acid [PMID 30851411]; Licochalcone B [PMID 33647349]; N(alpha)-methyl-L-tryptophan [PMID 31054353]; acrylamide [PMID 32763439]; aflatoxin B1 [PMID 22100608, 27153756]; benzo[a]pyrene [PMID 19770486, 22178795]; bis(2-ethylhexyl) phthalate [PMID 31163220]; bisphenol A [PMID 30903817, 34186270]; bisphenol F [PMID 34186270]; cadmium atom [PMID 24376830]; caffeine [PMID 35688186]; cisplatin [PMID 27392435]; cobalt dichloride [PMID 19320972, 24386269]; copper(II) sulfate [PMID 19549813]; coumarin [PMID 35688186]; cyclosporin A [PMID 19770486, 20106945, 25562108, 27989131].
PALMD is affected by dexamethasone [PMID 28628672]; doxorubicin [PMID 29803840]; genistein [PMID 26865667]; glycidyl methacrylate [PMID 36641056]; hydroquinone [PMID 31256213]; indometacin [PMID 28628672]; iron dichloride [PMID 35984750]; malathion [PMID 37047231]; nickel atom [PMID 24768652, 25583101]; paracetamol [PMID 21420995]; phenobarbital [PMID 35881160]; progesterone [PMID 20660070]; quercetin [PMID 21632981]; silicon dioxide [PMID 25351596, 25895662]; sodium arsenite [PMID 23876855]; sulforaphane [PMID 31838189]; temozolomide [PMID 31758290]; urethane [PMID 28818685]; valproic acid [PMID 15901671, 29154799].
PALMD is in a complex with RORA.